# Extl3
Organism: Mus musculus
Protein name: Exostosin-like 3

Ligands in cell-cell communication lists:
1. Nrg1 (Pro-neuregulin-1, membrane-bound isoform): listed by NicheNet v1; predicted